V1-11: pathway-derived functional interactions
Reactome functional interaction network. Organism: Homo sapiens.

- V1-11 acts on [catalysis, same complex, shared input] VAV1, VAV2, VAV3.
- V1-11 acts on [catalysis] BTK, C2, C4A, C4B, GAB2, GRAP2, GRB2, ITK, LAT, LAT2, LCP2, PRKCQ, RAC1, SHC1, SOS1, TEC.
- V1-11 acts on and is acted on by [activation, catalysis, same complex, shared input] C1QA, C1QB, C1QC.
- V1-11 acts on and is acted on by [catalysis, same complex, shared input] CD247, CD3G, FCGR1A, FCGR2A, FCGR3A, IGHG1, IGHG2, IGHG3, IGHG4, IGHV, IGHV1-2, IGHV1-46, IGHV1-69, IGHV2-5, IGHV2-70, IGHV3-11, IGHV3-13, IGHV3-23, IGHV3-30, IGHV3-33, IGHV3-48, IGHV3-53, IGHV3-7, IGHV3-9, IGHV4-34, IGHV4-39, IGHV4-59, IGHV7-81, IGLC1, IGLC2, IGLC3, IGLC6, IGLC7, PLCG1, PLCG2, SYK.
- V1-11 acts on and is acted on by [catalysis, shared input] IGKC, IGKV1-12, IGKV1-16, IGKV1-17, IGKV1-33, IGKV1-39, IGKV1-5, IGKV1D-12, IGKV1D-16, IGKV2-29, IGKV2-30, IGKV2D-28, IGKV2D-30, IGKV2D-40, IGKV3-11, IGKV3-15, IGKV3-20, IGKV3D-20, IGKV4-1, IGKV5-2, IGLV, IGLV1-40, IGLV1-44, IGLV1-47, IGLV1-51, IGLV2-11, IGLV2-14, IGLV2-23, IGLV2-8, IGLV3-1, IGLV3-19, IGLV3-21, IGLV3-25, IGLV3-27, IGLV6-57, IGLV7-43, V1-13, V1-16, V1-20, V1-3, V1-5, V1-7, V1-9, V2-11, V2-15, V2-17, V2-19, V2-8, V3-2, V3-3, V3-4, V4-1, V4-2, V4-6, V5-1, V5-4, V5-6.
- V1-11 is acted on by [activation] CRP.
- V1-11 is acted on by [catalysis, same complex] LYN.
- V1-11 is acted on by [catalysis] FGR, FYN, HCK, SRC, YES1.
- V1-11 is functionally linked, without direction, to [same complex, shared input] CRK, DOCK1, ELMO1, ELMO2, FCAMR, FCER1A, FCER1G, FCGR2B, MS4A2, PIK3CA, PIK3CB, PIK3R1, PIK3R2, SERPING1.
- V1-11 is functionally linked, without direction, to [same complex] AMBP, C1R, C1S, IGHA1, IGHA2, IGHE, JCHAIN.
- V1-11 is functionally linked, without direction, to [shared input] ACTR2, ACTR3, ARPC1A, ARPC1B, ARPC2, ARPC3, ARPC4, ARPC5, MYH2, MYO1C.